(Gal)1 (GlcNAc)3 (Man)2 (Asn)1
KEGG glycan G10988

Properties:
Mass: 1096 (Asn)
Composition: (Gal)1 (GlcNAc)3 (Man)2 (Asn)1

Cross-references:
CCSD
GlyTouCan: G08429SS
JCGGDB: JCGG-STR003873
